Primary root response to combined drought and heat stress is regulated via salicylic acid metabolism in maize
Primary root response to combined drought and heat stress is regulated via salicylic acid metabolism in maize. Xiaoyi Yang, et al. BMC Plant Biol. 2022;22:417. PMC9425997, F9

Salicylic acid biosynthesis and signal transduction pathway. The expression levels of DEGs were standardized, and the log10(Gene Expression) was calculated. Red represented genes with high expression. The black double line is the cell membrane and the grey dotted line is the nuclear membrane. The blue squares indicated that the metabolites were not measured. “?” indicated that an enzyme has not been confirmed. The pathway referred to the map00400, map00360, and map04075 in the KEGG database and we have obtained the permission from the Kanehisa laboratory
